an acyl-3-O-(beta-D-galactosyl)-sn-glycerol (cpd38104) in ModelSEED biochemistry

formula C9H16O8R2, charge 0; SMILES *OC[C@H](CO[C@@H]1O[C@H](CO)[C@H](O)[C@H](O)[C@H]1O)O*

Synonyms: MGMG

ChEBI 141434

Formed in:
- H2O + a 1,2-diacyl-3-O-(beta-D-galactosyl)-sn-glycerol <=> Carboxylic acid + H+ + an acyl-3-O-(beta-D-galactosyl)-sn-glycerol (rxn54216)
- a 1,2-diacyl-3-O-(beta-D-galactosyl)-sn-glycerol + a 1,2-diacylglycerol <=> an acyl-3-O-(beta-D-galactosyl)-sn-glycerol + a triacylglycerol (rxn56465)
Consumed in:
- H2O + an acyl-3-O-(beta-D-galactosyl)-sn-glycerol <=> Carboxylic acid + H+ + Galactosylglycerol (rxn54217)